Reaction: hexadecanoate (MNXM108) + 1,2-Diacyl-sn-glycerol (1-octadecanoyl,2-(9Z)-octadecenoyl, 18:0/18:1(9Z)) (MNXM145575) = Triacylglycerol (18:0/18:1(9Z)/16:0) (MNXM728783) + H2O (WATER)
Not balanced or not checked.
Compounds:
- hexadecanoate (MNXM108; chebi:7896), C16H31O2, charge -1, SMILES CCCCCCCCCCCCCCCC(=O)[O-]
- 1,2-Diacyl-sn-glycerol (1-octadecanoyl,2-(9Z)-octadecenoyl, 18:0/18:1(9Z)) (MNXM145575; biggM:12dgr1801819Z)
- Triacylglycerol (18:0/18:1(9Z)/16:0) (MNXM728783; biggM:tag1801819Z160)
- H2O (WATER; mnx:WATER), H2O, charge 0, SMILES [H]O[H]

The same reaction in each source database:
- BiGG: H+ + Hexadecanoate (n-C16:0) + 1,2-Diacyl-sn-glycerol (1-octadecanoyl,2-(9Z)-octadecenoyl, 18:0/18:1(9Z)) = H2O H2O + Triacylglycerol (18:0/18:1(9Z)/16:0)

Names: Triacylglycerol acylhydrolase (18:0/18:1(9Z)/16:0)

Source identifiers: BiGG TAGAH1801819Z160
MetaNetX MNXR104677
